A biochemical reaction

Equation:
7,8-Dihydroneopterin 3'-triphosphate + H2O <=> 6-Carboxy-5,6,7,8-tetrahydropterin + Acetaldehyde + Triphosphate

Compounds:
H2O (C00001, H2O)
Acetaldehyde (C00084, C2H4O)
Triphosphate (C00536, H5P3O10)
7,8-Dihydroneopterin 3'-triphosphate (C04895, C9H16N5O13P3)
6-Carboxy-5,6,7,8-tetrahydropterin (C20239, C7H9N5O3)

Substrate-product pairs:
7,8-Dihydroneopterin 3'-triphosphate / 6-Carboxy-5,6,7,8-tetrahydropterin (RC02846)
Acetaldehyde / 7,8-Dihydroneopterin 3'-triphosphate (RC02847)

Pathways:
Folate biosynthesis (map00790)
Metabolic pathways (map01100)

Modules:
PreQ1 biosynthesis, GTP => 7-Aminomethyl-7-deazaguanine (M00988)

Name of this reaction: 7,8-dihydroneopterin 3'-triphosphate acetaldehyde-lyase (6-carboxy-5,6,7,8-tetrahydropterin and triphosphate-forming)
KEGG reaction R09959

Enzymes:
6-carboxytetrahydropterin synthase (EC 4.1.2.50)

Orthologs:
6-pyruvoyltetrahydropterin/6-carboxytetrahydropterin synthase (queD, ptpS, K01737): human PTS; E. coli queD

Comment:
multi-step reaction
possibly intermediate (see, R04286)

Cross-references:
RHEA: 27969
